Curated chemical-gene interactions, Comparative Toxicogenomics Database
Organism: Mus musculus

Effects on cell and tissue processes:
- [the compound results in increased abundance of Aspartame] which results in decreased learning or memory (PMID 37652922)

Compound: Sweetening Agents (MeSH D013549)
